uridine(out) + Na(+)(out) = uridine(in) + Na(+)(in)
Rhea reaction RHEA:69887

Left side:
- uridine (outside): CHEBI:16704; formula C9H12N2O6, charge 0; SMILES O=c1ccn([C@@H]2O[C@H](CO)[C@@H](O)[C@H]2O)c(=O)[nH]1
- Na(+) [sodium(1+)] (outside): CHEBI:29101; formula Na, charge 1; SMILES [Na+]
Right side:
- uridine (inside): CHEBI:16704; formula C9H12N2O6, charge 0; SMILES O=c1ccn([C@@H]2O[C@H](CO)[C@@H](O)[C@H]2O)c(=O)[nH]1
- Na(+) [sodium(1+)] (inside): CHEBI:29101; formula Na, charge 1; SMILES [Na+]
Reaction SMILES (left to right): O=C1C=CN([C@@H]2O[C@H](CO)[C@@H](O)[C@H]2O)C(=O)N1.[Na+]>>O=C1C=CN([C@@H]2O[C@H](CO)[C@@H](O)[C@H]2O)C(=O)N1.[Na+]
Status: approved, transport across a membrane, chemically balanced.
Cross-references: Reactome R-HSA-109530.3; Reactome R-HSA-109538.3; Reactome R-HSA-109539.3

Enzymes curated in Swiss-Prot (8 proteins, 5 organisms):
- Homo sapiens (Human): SLC28A1, Sodium/nucleoside cotransporter 1 (O00337; experimental; PMID:10455109, PMID:14701834, PMID:21795683, PMID:21998139, PMID:32126230, PMID:9124315); SLC28A2, Sodium/nucleoside cotransporter 2 (O43868; experimental; PMID:10087507, PMID:21795683, PMID:9435697)
- Oryctolagus cuniculus (Rabbit): SLC28A1, Sodium/nucleoside cotransporter 1 (Q9MZT2; experimental; PMID:11028933)
- Rattus norvegicus (Rat): Slc28a1, Sodium/nucleoside cotransporter 1 (Q62674; experimental; PMID:8027026); Slc28a2, Sodium/nucleoside cotransporter 2 (Q62773; experimental; PMID:7775409)
- Sus scrofa (Pig): SLC28A1, Sodium/nucleoside cotransporter 1 (O62667; experimental; PMID:9858747)
- Mus musculus (Mouse): Slc28a1, Sodium/nucleoside cotransporter 1 (E9PXX9; by similarity); Slc28a2, Sodium/nucleoside cotransporter 2 (O88627; by similarity)

Literature: PMID:10087507, PMID:21998139, PMID:11032837
